EC 1.3.1.92: artemisinic aldehyde DELTA11(13)-reductase (BRENDA)
Synonyms: artemisinic aldehyde DELTA11(13) double-bond reductase, artemisinic aldehyde DELTA11(13) reductase, Dbr2, double bond reductase 2
BRENDA pathways: sesquiterpene lactone biosynthesis
MetaCyc pathways: artemisinin and arteannuin B biosynthesis

Zeng, Q.; Zeng, L.; Lu, W.; Feng, L.; Yang, R.; Qiu, F. Enhanced artemisinin production from engineered yeast precursors upon biotransformation (2012), Biocatal. Biotransform., 30, 190-202.
Organisms: Artemisia annua
Application: synthesis (production of artemisin by incubating a mixture of artemisin precursors from engineered Saccharomyces cerevisiae with a cell-free extract of Artemisia annua. Use of cold-acclimated Artemisia annua cell-free extract gives rise to considerable artemisin content up to 0.65%)

Zhang, Y.; Teoh, K.H.; Reed, D.W.; Maes, L.; Goossens, A.; Olson, D.J.; Ross, A.R.; Covello, P.S. The molecular cloning of artemisinic aldehyde DELTA11(13) reductase and its role in glandular trichome-dependent biosynthesis of artemisinin in Artemisia annua (2008), J. Biol. Chem., 283, 21501-21508.
Organisms: Artemisia annua
Protein: DBR2 (C5H429)
Substrates and products: (+)-carvone + NADH + H+ -> (1R,4S)-isodihydrocarvone + NAD+ (product: plus about 20% of (1S,4S)-dihydrocarvone); 2-cyclohexen-1-one + NADH + H+ -> cyclohexanone + NAD+; 2E-nonenal + NADH + H+ -> nonanal + NAD+ (about 12% of the activity with artemisinic aldehyde); artemisinic aldehyde + NADH + H+ -> (11R)-dihydroartemisinic aldehyde + NAD+; artemisinic aldehyde + NADPH + H+ -> dihydroartemisinic aldehyde + NADP+; no substrate: arteannuin B, artemisinic acid, artemisinic alcohol, artemisitene, coniferyl aldehyde, (2E)-nonenal, alpha-pinene, (+)-pulegone, and sabinone
Cofactors: NADH (NADPH is preferred over NADH); NADPH (NADPH is preferred over NADH)
KM: 0.019 mM for artemisinic aldehyde (30°C, pH 7.5); 0.095 mM for NADPH (30°C, pH 7.5); 0.65 mM for (+)-carvone (30°C, pH 7.5); 0.77 mM for NADH (30°C, pH 7.5); 0.79 mM for 2-cyclohexen-1-one (30°C, pH 7.5)
kcat: 0.86 s-1 for (+)-carvone (30°C, pH 7.5); 1.3 s-1 for NADH (30°C, pH 7.5); 1.8 s-1 for 2-cyclohexen-1-one (30°C, pH 7.5); 2.5 s-1 for NADPH (30°C, pH 7.5); 2.6 s-1 for artemisinic aldehyde (30°C, pH 7.5)
kcat/KM: 1.3 mM-1 s-1 for (+)-carvone (30°C, pH 7.5); 1.7 mM-1 s-1 for NADH (30°C, pH 7.5); 2.3 mM-1 s-1 for 2-cyclohexen-1-one (30°C, pH 7.5); 26 mM-1 s-1 for NADPH (30°C, pH 7.5); 140 mM-1 s-1 for artemisinic aldehyde (30°C, pH 7.5)
Localisation: cytosol
Source tissue: flower (flower bud, moderate expression); leaf (moderate expression); trichome (glandular trichome, high expression)
Molecular weight: 44000 Da (gel filtration)
pH optimum: 7.5
pH range: 5.5 (complete inhibition); 9 (about 25% of maximum activity)
Cloning: expression in Saccharomyces cerevisiae
Purification: partial
Names used: Dbr2

Caretto, S.; Quarta, A.; Durante, M.; Nisi, R.; De Paolis, A.; Blando, F.; Mita, G. Methyl jasmonate and miconazole differently affect arteminisin production and gene expression in Artemisia annua suspension cultures (2011), Plant Biol., 13, 51-58.
Organisms: Artemisia annua
Protein: DBR2 (C5H429)
Activators (+): miconazole (0.2 mM miconazole induce a 2.5-fold increase of artemisinin production after 24 h, but have severe effects on cell viability)
Expression: methyljasmonate does not induce significant changes in the expression of DBR2; up-regulated (treatment for 30 min and 4 h with miconazole induces about four- und fivefold upregulation of the DBR2 gene, respectively)

Zhang, Y.; Nowak, G.; Reed, D.W.; Covello, P.S. The production of artemisinin precursors in tobacco (2011), Plant Biotechnol. J., 9, 445-454.
Organisms: Artemisia annua
Protein: DBR2 (C5H429)
Variants: heterologous expression of Artemisia annua amorphadiene synthase and CYP71AV1, the cytochrome P450 responsible for oxidation of amorphadiene, in tobacco lead to the accumulation of amorphadiene and artemisinic alcohol, but not artemisinic acid, in leaf. Additional expression of artemisinic aldehyde DELTA11(13) double-bond reductase with or without aldehyde dehydrogenase 1 leads to the additional accumulation dihydroartemisinic alcohol
Names used: artemisinic aldehyde DELTA11(13) double-bond reductase

Bertea, C.; Freije, J.; Van Der Woude, H.; Verstappen, F.; Perk, L.; Marquez, V.; De Kraker, J.; Posthumus, M.; Jansen, B.; De Groot, A.; Franssen, M.; Bouwmeester, H. Identification of intermediates and enzymes involved in the early steps of artemisinin biosynthesis in Artemisia annua (2005), Planta Med., 71, 40-47.
Organisms: Artemisia annua
Function: physiological function (the early steps in artemisinin biosynthesis involve amorpha-4,11-diene hydroxylation to artemisinic alcohol, followed by oxidation to artemisinic aldehyde, reduction of the C11-C13 double bond to dihydroartemisinic aldehyde and oxidation to dihydroartemisinic acid)
Source tissue: leaf (presence of a number of biosynthetic enzymes such as the amorpha-4,11-diene synthase and the amorpha-4,11-diene hydroxylase as well as artemisinic alcohol and dihydroartemisinic aldehyde dehydrogenase activities in both leaves and glandular trichomes); trichome (glandular trichome, presence of a number of biosynthetic enzymes such as the amorpha-4,11-diene synthase and the amorpha-4,11-diene hydroxylase as well as artemisinic alcohol and dihydroartemisinic aldehyde dehydrogenase activities in both leaves and glandular trichomes)

Yuan, Y.; Liu, W.; Zhang, Q.; Xiang, L.; Liu, X.; Chen, M.; Lin, Z.; Wang, Q.; Liao, Z. Overexpression of artemisinic aldehyde DELTA11(13) reductase gene - enhanced artemisinin and its relative metabolite biosynthesis in transgenic Artemisia annua L (2015), Biotechnol. Appl. Biochem., 62, 17-23 .
Organisms: Artemisia annua
Protein: DBR2 (C5H429)
Natural substrates and products: artemisinic aldehyde + NADPH + H+ -> (11R)-dihydroartemisinic aldehyde + NADP+
Cofactors: NADPH
Function: metabolism (artemisinic aldehyde 11 (13) reductase (DBR2) is the checkpoint enzyme catalyzing artemisinic aldehyde to form dihydroartemisinic aldehyde directly involved in artemisinin biosynthetic pathway)
Source tissue: leaf; seedling
Cloning: gene DBR2, overexpression in Artemisia annua under control of the CaMV 35S promoter via transfecton through Agrobacterium tumefaciens strain LBA4404 mediated leaf disc transformation, quantitative real-time PCR expression analysis, method evaluation
Names used: artemisinic aldehyde DELTA11(13) reductase; Dbr2

Liu, W.; Wang, H.; Chen, Y.; Zhu, S.; Chen, M.; Lan, X.; Chen, G.; Liao, Z. Cold stress improves the production of artemisinin depending on the increase in endogenous jasmonate (2016), Biotechnol. Appl. Biochem., 64, 305-314 .
Organisms: Artemisia annua
Protein: DBR2 (C5H429)
Expression: Artemisia annua three jasmonate-responsive transcription factors, ethylene response factor 1, ethylene response factor 2, and octadecanoidresponsive AP2/ERF, all transcriptionally activate the expression of artemisinin biosynthetic genes, such as amorpha-4,11-diene synthase (ADS), CYP71AV1, DBR2, and aldehyde dehydrogenase 1 (ALDH1). Cold stress indirectly activates the DBR2 expression by increasing the amount of jasmonate through upregulation of jasmonate biosynthetic genes (LOX1, LOX2, allene oxide cyclase [AOC], and jasmonate resistant 1 [JAR1]). Levels of artemisinin and related secondary metabolites, such as dihydroartemisinic acid, artemisinin B, and artemisinic acid, are increased in Artemisia annua under cold stress (up-regulated)
Cloning: gene DBR2, quantitative real-time PCR expression analysis
Names used: Dbr2

Zhou, L.; Yang, G.; Sun, H.; Tang, J.; Yang, J.; Wang, Y.; Garran, T.A.; Guo, L. Effects of different doses of cadmium on secondary metabolites and gene expression in Artemisia annua L (2017), Front. Med., 11, 137-146 .
Organisms: Artemisia annua
Protein: DBR2 (C5H429) (cv. guihao third)
Natural substrates and products: artemisinic aldehyde + NADPH + H+ -> (11R)-dihydroartemisinic aldehyde + NADP+
Cofactors: NADPH
Function: metabolism (the final step of artemisin biosynthesis involves two genes, a double bond reductase (DBR2) and an aldehyde dehydrogenase (ALDH1))
Expression: up-regulated (the enzyme DBR2 is induced by 0.12 mmol/l of cadmium. Appropriate doses of cadmium can increase the concentrations of artemisinic metabolites at a certain time point by upregulating the relative expression levels of key enzyme genes involved in artemisinin biosynthesis, overview)
Source tissue: leaf; artemisinin is mainly produced and stored in the glandular secretory trichomes on leaves, stems, and inflorescences; stem; trichome
Cloning: gene DBR2, quantitative real-time PCR expression analysis
Application: medicine (artemisinin is the main ingredient for malaria prevention. The World Health Organization recommends artemisinin combination therapies (ACT) as the first-line therapy for malaria worldwide); synthesis (for enhanced artemisin production, Appropriate doses of Cd can increase the concentrations of artemisinic metabolites at a certain time point by upregulating the relative expression levels of key enzyme genes involved in artemisinin biosynthesis)
Names used: Dbr2

Malhotra, K.; Subramaniyan, M.; Rawat, K.; Kalamuddin, M.; Qureshi, M.I.; Malhotra, P.; Mohmmed, A.; Cornish, K.; Daniell, H.; Kumar, S. Compartmentalized metabolic engineering for artemisinin biosynthesis and effective malaria treatment by oral delivery of plant cells (2016), Mol. Plant, 9, 1464-1477 .
Organisms: Artemisia annua
Protein: DBR2 (C5H429)
Natural substrates and products: artemisinic aldehyde + NADPH + H+ -> (11R)-dihydroartemisinic aldehyde + NADP+; LC-MS/MS analysis of dihydroartemisinic acid synthesized in plants
Substrates and products: artemisinic aldehyde + NADPH + H+ -> (11R)-dihydroartemisinic aldehyde + NADP+ (double bond reductase 2 (DBR2) reduces the DELTA11(13) double bond of artemisinic aldehyde); the conversion of dihydroartemisinic acid to artemisinin is a non-enzymatic photochemical oxidation process
Cofactors: NADPH
Variants: the yield of artemisinin from Artemisia annua is relatively low when cultivated under Indian climatic conditions. Artemisinin biosynthesized at clinically meaningful levels in Nicotiana tabacum by engineering two metabolic pathways targeted to three different cellular compartments (chloroplast, nucleus, and mitochondria). The doubly transgenic lines show a 3fold enhancement of isopentenyl diphosphate, and targeting AACPR, DBR2, and CYP71AV1 to chloroplasts results in higher expression and an efficient photooxidation of dihydroartemisinic acid to artemisinin. Partially purified extracts from the leaves of transgenic Nicotiana tabacum plants inhibit in vitro growth progression of Plasmodium falciparum-infected red blood cells, parasitemia is observed in mice fed with pure artemisinin as well as those fed with the wild-type plant extract, Plasmodium berghei murine malaria model. Artemisinin biosynthesis by sequential metabolic engineering of chloroplast and nuclear genomes, overview
Cloning: gene DBR2, recombinant expression of the enzyme in transgenic Nicotiana tabacum plant leaf chloroplasts via transfection with Agrobacterium tumefaciens strain EHA105, nuclear genome transformation of homoplastomic plant
Application: drug development (oral feeding of whole intact plant cells bioencapsulating the artemisinin reduces the Plasmodium falciparum parasitemia levels in challenged mice in comparison with commercial drug. The synergistic approache may facilitate low-cost production and delivery of artemisinin and other drugs through metabolic engineering of edible plants)
Names used: Dbr2; double bond reductase 2

Lv, Z.; Zhang, F.; Pan, Q.; Fu, X.; Jiang, W.; Shen, Q.; Yan, T.; Shi, P.; Lu, X.; Sun, X.; Tang, K. Branch pathway blocking in Artemisia annua is a useful method for obtaining high yield artemisinin (2016), Plant Cell Physiol., 57, 588-602 .
Organisms: Artemisia annua
Protein: DBR2 (C5H429)
Variants: branch pathway blocking in Artemisia annua is a useful method for obtaining high yield artemisinin. In anti-squalene synthase (SQS) transgenic plants, the transcription levels of beta-caryophyllene synthase (CPS), beta-farnesene synthase (BFS), germacrene A synthase (GAS), amorpha-4,11-diene synthase (ADS), amorphadiene 12-hydroxylase (CYP71AV1) and aldehyde dehydrogenase 1 (ALDH1) all increase. Contents of artemisinin and dihydroartemisinic acid are enhanced by 71% and 223%, respectively, while beta-farnesene is raised to 123% compared to control. The mRNA level of artemisinic aldehyde DELTA11(13) reductase (DBR2) does negligibly change in almost all transgenic plants, overview

Yang, K.; Monfared, S.R.; Monafared, R.S.; Wang, H.; Lundgren, A.; Brodelius, P.E. The activity of the artemisinic aldehyde ?11(13) reductase promoter is important for artemisinin yield in different chemotypes of Artemisia annua L. (2015), Plant Mol. Biol., 88, 325-340 .
Organisms: Artemisia annua
Protein: DBR2 (C5H429) (cvs. 2/39, Chongqing, and Anamed with high artemisin production, and cvs. Meise, Iran#8, Iran#14, Iran#24, and Iran#47 with low artemisin production)
Natural substrates and products: artemisinic aldehyde + NADPH + H+ -> (11R)-dihydroartemisinic aldehyde + NADP+; GC-MS analysis of dihydroartemisinic acid synthesized in different plant varieties, overview
Cofactors: NADPH
Function: physiological function (the enzyme plays an important role in the biosynthesis of the antimalarial artemisinin in Artemisia annua. The high artemisin producing plant varieties 2/39, Chongqing, and Anamed produce more artemisinin than arteannuin B, while the low artemisin producing plant varieties Meise, Iran#8, Iran#14, Iran#24, and Iran#47 produce more arteannuin B than artemisinin)
Source tissue: flower bud; leaf; enzyme expression levels in different plant varieties, overview; secretory trichome
Cloning: gene DBR2, cloning, sequencing, and analysis of the promoter of the DBR2 gene, detailed overview. The activity of the artemisinic aldehyde DELTA11(13) reductase promoter is important for artemisinin yield in different chemotypes of Artemisia annua, quantitative real-time PCR expression analysis, overview
Names used: Dbr2; double bond reductase 2

Lu, X.; Zhang, F.; Shen, Q.; Jiang, W.; Pan, Q.; Lv, Z.; Yan, T.; Fu, X.; Wang, Y.; Qian, H.; Tang, K. Overexpression of allene oxide cyclase improves the biosynthesis of artemisinin in Artemisia annua L. (2014), PLoS ONE, 9, e91741 .
Organisms: Artemisia annua
Protein: DBR2 (C5H429)
Expression: up-regulated (expression levels of farnesyl diphosphate synthase (FPS), cytochrome P450-dependent hydroxylase CYP71AV1, and double bond reductase 2 (DBR2) are increased significantly in plants overexpressing Artemisia annua allene oxide cyclase, AaAOC. The product of AOC is jasmonate, that induces the expression of FPS, CYP71AV1, and DBR2)
Cloning: gene DBR2, quantitative real-time PCR expression analysis
Names used: Dbr2; double bond reductase 2

Kayani, S.I.; Shen, Q.; Ma, Y.; Fu, X.; Xie, L.; Zhong, Y.; Tiantian, C.; Pan, Q.; Li, L.; Rahman, S.U.; Sun, X.; Tang, K. The YABBY family transcription factor AaYABBY5 directly targets cytochrome P450 monooxygenase (CYP71AV1) and double-bond reductase 2 (DBR2) involved in artemisinin biosynthesis in Artemisia annua (2019), Front. Plant Sci., 10, 1084 .
Organisms: Artemisia annua
Natural substrates and products: artemisinic aldehyde + NADPH + H+ -> (11R)-dihydroartemisinic aldehyde + NADP+
Cofactors: NADPH
Expression: up-regulated (YABBY5 significantly increases the activity of the promoter of the enzyme)
Names used: Dbr2; double-bond reductase 2

Beyraghdar Kashkooli, A.; van der Krol, A.; Rabe, P.; Dickschat, J.; Bouwmeester, H. Substrate promiscuity of enzymes from the sesquiterpene biosynthetic pathways from Artemisia annua and Tanacetum parthenium allows for novel combinatorial sesquiterpene production (2019), Metab. Eng., 54, 12-23 .
Organisms: Artemisia annua
Protein: DBR2 (C5H429)
Natural substrates and products: artemisinic aldehyde + NADPH + H+ -> (11R)-dihydroartemisinic aldehyde + NADP+
Substrates and products: 3beta-hydroxycostunolide + NADPH + H+ -> 3beta-hydroxy-dihydroparthenolide + NADP+; costunolide + NADPH + H+ -> dihydrocostunolide + NADP+; parthenolide + NADPH + H+ -> dihydroparthenolide + NADP+ (good substrate)
Cofactors: NADPH
Cloning: expressed in Nicotiana benthamiana
Names used: artemisinic aldehyde DELTA11(13) double bond reductase2; Dbr2